Candidate Homo sapiens genes, from OCR of the figure and alias matching: BAX, CASP1, CASP2, CASP4, CASP5, CASP6, CASP8, CASP9, CASP10, CASP12, CASP14, CASP3, CASP7, SOAT1, STAT1, STAT2, STAT3, STAT4, STAT6, STAT5A, STAT5B, RELA, SYT1, GORASP1, WNK1, CDH1, FZR1, ITK, SLC22A3

Caption: Illustration diagram of the study. In vitro, nuciferine inhibited the proliferation, migration and invasion, and promoted the apoptosis of OSCC cells. In vivo, nuciferine significantly inhibited tumor growth in the CDX model. Mechanismly, nuciferine functioned the anti-OSCC effects partially through suppressing the STAT3 signaling pathway.
Paper: Nuciferine Inhibits Oral Squamous Cell Carcinoma Partially through Suppressing the STAT3 Signaling Pathway. Ji-Rong Xie, et al. Int J Mol Sci. 2023 Oct;24(19):14532. PMC10572883, F7
Pathway figure: Illustration diagram of the study
